large subunit ribosomal protein L23Ae
KEGG ortholog K02893
Symbol: RP-L23Ae, RPL23A

[Pathways]
Ribosome (map03010)
Coronavirus disease - COVID-19 (map05171)

[Functional classification]
KEGG Orthology (KO) > Brite Hierarchies > Protein families: genetic information processing > Ribosome
Ribosome > Ribosomal proteins > Eukaryotes > Large subunit
Ribosomal proteins [br01610.html] > Ribosomal proteins in prokaryotes and eukaryotes

[Genes in model organisms]
Homo sapiens (human): RPL23A
Mus musculus (house mouse): Gm5116, Gm5329, Gm12770, Gm29627, Gm6003, Gm8112, Gm46442, 118567485, Rpl23a, Gm5058, Gm8137, Gm8158, Gm8264, Gm8290, Gm9156
Drosophila melanogaster (fruit fly): RpL23A
Caenorhabditis elegans (nematode): rpl-25.2, rpl-25.1
Saccharomyces cerevisiae (budding yeast): RPL25
Arabidopsis thaliana (thale cress): RPL23AA, RPL23AB
Rattus norvegicus (rat): Rpl23al9, 120098309, 120102444, Rpl23al5, Rpl23al2, Rpl23al8, Rpl23a, Rpl23al4, Rpl23al1, Rpl23al3, Rpl23al6, Rpl23al7
Danio rerio (zebrafish): rpl23a
Schizosaccharomyces pombe (fission yeast): rpl2501, rpl2502
Oryza sativa japonica (Japanese rice): 4326469, 4336307

[Cross-references]
COG: COG0089
GO: 0022625

[References]
Gao J et al. Cloning and characterization of a ribosomal protein L23a from Haemaphysalis qinghaiensis eggs by immuno screening of a cDNA expression library. Exp Appl Acarol 41:289-303 (2007) doi:10.1007/s10493-007-9065-2
McIntosh KB and Bonham-Smith PC. Establishment of Arabidopsis thaliana ribosomal protein RPL23A-1 as a functional homologue of Saccharomyces cerevisiae ribosomal protein L25. Plant Mol Biol 46:673-82 (2001) doi:10.1023/A:1011612329398
